EC 7.6.2.8: ABC-type vitamin B12 transporter (BRENDA) (part 2 of 2)
Reaction: ATP + H2O + vitamin B12-[cobalamin-binding protein][side 1] = ADP + phosphate + vitamin B12[side 2] + [cobalamin-binding protein][side 1]

Localisation:
- ABCD4 barely interacts with the peroxisomal biogenesis factor Pex19p, because of its lack of NH2-terminal hydrophobic motif. As a result, the transmembrane domain (TMD) 1 of ABCD4 is recognized by certain signal recognition particles and integrated into the ER membrane. ABCD4 dimer then makes a complex with lysosomal membrane protein LMBD1, an adopter protein, and targets to lysosome; Homo sapiens [Okamoto 2018]
- LMBD1 associates with ABCD4 at the ER membrane and transports ABCD4 to lysosomes, ABCD4 interacts with LMBD1. The translocation depends on the lysosomal targeting ability of LMBD1. Endogenous ABCD4 is localized to both lysosomes and the endoplasmic reticulum. ABCD4 lacks the NH2-teminal hydrophobic region that is responsible for the targeting to peroxisomes. ABCD4 and LMBD1 form complex in vitro. The regions around transmembrane helix 2 and 5 of ABCD4 are critically important for the translocation of ABCD4 to lysosomes along with LMBD1; Homo sapiens [Kawaguchi 2016]
- cell membrane (transmembrane enzyme); Escherichia coli [Pan 2016]
- cytoplasm; Escherichia coli [Borths 2005]
- cytoplasmic membrane (btuC and btuD: associated); Escherichia coli [De Vaux 1986]
- cytoplasmic membrane (btuC: integral); Escherichia coli [Friedrich 1986, Kadner 1990]
- cytoplasmic membrane (btuD: associated); Escherichia coli [Friedrich 1986, Kadner 1990]
- endoplasmic reticulum membrane (translocation of the ABC transporter ABCD4 from the endoplasmic reticulum to lysosomes requires the escort protein LMBD1); Homo sapiens [Kawaguchi 2016]
- inner membrane; Escherichia coli [Korkhov 2012a, Priess 2016]
- inner membrane (integral membrane enzyme); Thiobacillus denitrificans [Rempel 2018]
- inner membrane (transmembrane enzyme); Escherichia coli [Schmitt 2018, Pan 2016]
- lysosomal membrane (ABCD4 dimer makes a complex with lysosomal membrane protein LMBD1, an adopter protein, and targets to lysosome); Homo sapiens [Okamoto 2018]
- lysosomal membrane (translocation of the ABC transporter ABCD4 from the endoplasmic reticulum to lysosomes requires the escort protein LMBD1); Homo sapiens [Kawaguchi 2016]
- membrane; Escherichia coli, Mycobacterium tuberculosis [Su 2015, Gopinath 2013, Mireku 2017a, Zhou 2021]
- membrane (integral membrane enzyme); Lactobacillus delbrueckii subsp. bulgaricus [Santos 2018]
- membrane (periplasmic and cytosolic orientation); Escherichia coli [Goetz 2009]
- membrane (periplasmic orientation); Haemophilus influenzae [Weng 2009]
- membrane (transmembrane enzyme); Vibrio cholerae serotype O1 [Agarwal 2019]
- periplasm; Escherichia coli [Borths 2005, Kandt 2006, Liu 2008, Weng 2008, Hvorup 2007]
- periplasm (btuE); Escherichia coli [Friedrich 1986, De Vaux 1986]

Variants:
- a system consisting of the BtuC subunit embedded in a palmitoyloleoyl phosphatidylcholine lipid bilayer is constructed and a more-than-57ns MD simulation is performed to study the functional motions of BtuC at the atomic level: results show that a stable protein-lipid bilayer is obtained and the palmitoyloleoyl phosphatidylcholine lipid bilayer is able to adjust its thickness to match the embedded BtuC which undergo relatively complicated motions; Escherichia coli [Sun 2010]
- generation of chimeric ABCD4 proteins that are exchanged in terms of the corresponding putative transmembrane helix with ABCD1 (based on the secondary structure of the eukaryotic P-glycoprotein homolog CmABCB1) in HEK-293 cells, endogenous human ABCD1 does not interact with LMBD1. Construction of ABCD4 chimeras 1-6 and analysis of the localization of chimeric ABCD4s in CHO cells stably expressing LMBD1-GFP. The wild-type ABCD4 co-expressed with LMBD1 exhibits a punctate distribution that is superimposable on the distribution pattern of LMBD1. The distribution patterns of the ABCD4 chimeras 1, 3, 4 and 6 also display the same pattern as LMBD1. But ABCD4 chimeras 2 and 5 do not exhibit a punctate pattern, but rather, a reticulum-like distribution pattern that is not superimposable on LMBD1; Homo sapiens [Kawaguchi 2016]
- site-directed mutagenesis of tryptophan residue W66 in the substrate binding cleft , the affinity for cobinamide of the W66X mutants is lower except for W66F. Three mutants with impaired Cbi binding (W66A, W66R, and W66E) and one with high binding affinity (W66F) are used for transport assays. Despite having lower Cbi binding affinities, Cbi transport is hardly affected by W66X substitution; Escherichia coli [Mireku 2017b]
- E159Q (mutation in subunit BtuD, results in abolished ATP hydrolysis activity of BtuCDF. Mutant is still able to bind nucleotides and binding protein BtuF in a manner similar to the wild-type protein); Escherichia coli [Korkhov 2012a]
- E159Q/N162C (site-directed mutagenesis, a disulfide mutant, analysis of the crystal structure of the mutant with bound ATP); Escherichia coli [Priess 2016]
- E159Q/N162C (the mutant is unable to transport substrate despite a very low residual ATP hydrolysis rate); Escherichia coli [Korkhov 2012b]
- E159Q/N162C (the mutant shows dramatically reduced ATPase activity); Escherichia coli [Korkhov 2014]
- L85C (the mutant shows a 6.5fold reduction in ATPase activity compared to the wild type enzyme); Escherichia coli [Korkhov 2012b]
- S141C (site-directed mutagenesis, structure analysis); Escherichia coli [Goetz 2009]
- S143C (site-directed mutagenesis, structure analysis); Escherichia coli [Goetz 2009]
- T168C (site-directed mutagenesis, structure analysis); Escherichia coli [Goetz 2009]
- W66A (site-directed mutagenesis, reduces the affinity for cobinamide severalfold compared to wild-type); Escherichia coli [Mireku 2017b]
- W66E (site-directed mutagenesis, reduces the affinity for cobinamide severalfold compared to wild-type); Escherichia coli [Mireku 2017b]
- W66F (site-directed mutagenesis, does not reduce the affinity for cobinamide severalfold compared to wild-type); Escherichia coli [Mireku 2017b]
- W66H (site-directed mutagenesis, reduces the affinity for cobinamide 10fold compared to wild-type); Escherichia coli [Mireku 2017b]
- W66L (site-directed mutagenesis, reduces the affinity for cobinamide 3fold compared to wild-type); Escherichia coli [Mireku 2017b]
- W66R (site-directed mutagenesis, reduces the affinity for cobinamide 10fold compared to wild-type); Escherichia coli [Mireku 2017b]
- W66Y (site-directed mutagenesis, reduces the affinity for cobinamide severalfold compared to wild-type); Escherichia coli [Mireku 2017b]

Subunits:
- ABC-transporter; Escherichia coli, Salmonella enterica subsp. enterica serovar Typhimurium [Friedrich 1986, Kadner 1990, Rioux 1989a, De Vaux 1986, De Vaux 1985, Rioux 1989b]
- ECF-transporters are multi-subunit membrane complexes that consist of two ATPases, similar to the ATPases of ABC transporters, and two membrane embedded proteins, not related to any other protein family; Lactobacillus delbrueckii subsp. bulgaricus [Santos 2018]
- HI1470/1 shows intrinsic asymmetric conformational flexibility. The metal-chelate-type ABC transporter HI1470/1 is homologous with vitamin B12 importer BtuCD but exhibits a distinct inward-facing conformation in contrast to the outward-facing conformation of BtuCD. The outward-facing conformation of HI1470/1 is considered to be one of the intermediate states in the translocation cycle of BtuCD; Haemophilus influenzae [Weng 2009]
- btuC is essential for B12 transport; Escherichia coli [De Vaux 1985]
- btuE not required for vitamin B12 transport; Escherichia coli [Kadner 1990, Rioux 1989a]
- components involved are btuBCD; Escherichia coli [Rioux 1989a]
- components involved are btuBCED; Escherichia coli [Friedrich 1986]
- crystal structure analysis for conformations of the transmembrane domains that form inner and outer gates, structure comparison, overview; Escherichia coli [Goetz 2009]
- the regions around transmembrane domains (TMs) 2, 5 and 3 are critical for the correct dimerization of ABCD4; Homo sapiens [Kawaguchi 2016]
- dimer (BtuCD structure analysis, overview); Haemophilus influenzae [Weng 2009]
- homodimer; Escherichia coli [Priess 2016, Pan 2016]
- homodimer (2 * 67000, about, SDS-PAGE); Homo sapiens [Kawaguchi 2016]

Molecular weight:
- 20000 Da (btuE, nucleotide sequence); Escherichia coli [De Vaux 1986]
- 20470 Da (btuE, nucleotide sequence); Escherichia coli [Friedrich 1986]
- 26000 Da (btuC , nucleotide sequence); Escherichia coli [De Vaux 1986]
- 27090 Da (btuD, nucleotide sequence); Escherichia coli [Friedrich 1986]
- 29000 Da (btuD, nucleotide sequence); Escherichia coli [De Vaux 1986]
- 31680 Da (btuC, nucleotide sequence); Escherichia coli [Friedrich 1986]
- 60000 Da (btuB, nucleotide sequence); Salmonella enterica subsp. enterica serovar Typhimurium [Rioux 1989b]
- 66000 Da (btuB); Escherichia coli [De Vaux 1986]

pH optimum:
- 7 (BtuF binding assay at); Vibrio cholerae serotype O1 [Agarwal 2019]
- 7.5 (assay at); Escherichia coli, Lactobacillus delbrueckii subsp. bulgaricus [Goetz 2009, Santos 2018, Mireku 2017a, Mireku 2017b]
- 7.6 (assay at); Homo sapiens [Okamoto 2018]
- 8 (assay at); Thiobacillus denitrificans [Rempel 2018]

Temperature optimum:
- 20 °C (BtuF binding assay at); Vibrio cholerae serotype O1 [Agarwal 2019]
- 22 °C (assay at); Escherichia coli [Goetz 2009, Mireku 2017b]
- 22 °C (assay at room temperature); Thiobacillus denitrificans [Rempel 2018]
- 23 °C (assay at); Escherichia coli [Mireku 2017a]
- 30 °C (assay at); Lactobacillus delbrueckii subsp. bulgaricus [Santos 2018]
- 37 °C (assay at); Homo sapiens [Okamoto 2018]

Stability:
- BtuCD-F complex is stable in lauryl dimethylamine-N-oxide, dodecyl maltoside and Triton X-100 when storing the protein for several days at either 4°C or room temperature; Escherichia coli [Borths 2005]

Crystal structure:
- analysis of the cobinamide (Cbi)-bound BtuF crystal structure model, PDB ID 5M29, crystal structures of Cbi-bound BtuF mutants W66F, W66Y and W66L, sitting drop vapor diffusion technique, mixing of 20 mg/ml protein in 10 mM Tris pH 8 and 100 mM NaCl, with precipitant solution containing 1% w/v tryptone, 50 mM HEPES, pH 7.0, and 12% w/v PEG 3350, 1-2 weeks, 20°C, X-ray diffraction structure determination and analysis at 1.5-1.7 A resolution, molecular replacement using the BtuF structure (PDB ID 1N2Z) as search model; Escherichia coli [Mireku 2017b]
- BtuCD-F complex analyzed at a resolution of 2.6 A, substantial conformational changes observed as compared with previously reported structures of BtuCD and BtuF; Escherichia coli [Hvorup 2007]
- BtuCD-F complex, and HI470/1 X-ray diffraction structure analysis using PDB-IDs 2NQ2, 1L7V and 2QI9, overview; Haemophilus influenzae [Weng 2009]
- catalytically impaired BtuCD mutant E159Q in complex with BtuF, to 3.5 A resolution. The BtuC subunits adopts a distinct asymmetric conformation. The structure suggests that BtuF does not discriminate between, or impose, asymmetric conformations of BtuCD; Escherichia coli [Korkhov 2012a]
- crystal structure analysis of the crystal structure of the BtuCD-F complex, modelling, overview; Escherichia coli [Goetz 2009]
- elucidation of gating mechanism by EPR spectroscopy. The translocation gates of the BtuCDF complex undergo conformational changes in line with a two-state alternating access model. Binding of ATP drives the gates to an inward-facing conformation. Following ATP hydrolysis, the translocation gates restore to an apo-like conformation. In the presence of ATP, an excess of vitamin B12 promotes the reopening of the gates toward the periplasm and the dislodgement of BtuF from the transporter; Escherichia coli [Joseph 2011]
- in complex with beta-gamma-imidoadenosine 5'-triphosphate, sitting drop vapor diffusion method, using 20-30% (w/v) PEG 400, 100 mM N-(2-acetamido)-iminodiacetic acid, pH 6.8, 100 mM sodium potassium citrate; Escherichia coli [Korkhov 2012b]
- molecular dynamics simulations to explore the atomic details of the conformational transitions of BtuCD importer. The outward-facing to inward-facing transition is initiated by the conformational movement of nucleotide-binding domains. The subsequent reorientation of the substrate translocation pathway at transmembrane domains begins with the closing of the periplasmic gate, followed by the opening of the cytoplasmic gate in the last stage of the conformational transition due to the extensive hydrophobic interactions at this region, consistent with the functional requirement of unidirectional transport of the substrates. The reverse inward-facing to outward-facing transition exhibits intrinsic diversity of the conformational transition pathways and significant structural asymmetry; Escherichia coli [Weng 2012]
- mutant E159Q/N162C in complex with adenylyl imidodiphosphate, sitting drop vapor diffusion method, using 100 mM ADA buffer, pH 6.9, 1.2 M NaCl, and 14-18% (w/v) PEG 2000 MME; Escherichia coli [Korkhov 2014]
- purified ECF-CbrT complex in detergent (n-dodecyl-beta-D-maltopyranoside) solution, sitting drop vapour diffusion method, mixing of protein solution containing 50 mM HEPES pH 8, 150 mM NaCl, 1% polyoxyethylene(10)dodecyl ether, with precipitant solution containing 0.2 M KCl, 0.1 M sodium citrate, pH 5.5, 37% v/v pentaerythritol propoxylate, X-ray diffraction structure determination and analysis at 3.4 A resolution, molecular replacement with the structure of the folate transporter, ECF-FolT2, from Lactobacillus delbrueckii as a search model; Lactobacillus delbrueckii subsp. bulgaricus [Santos 2018]
- purified recombinant complex of inhibitory nanobody Nb9 with enzyme BtuF complex, crystallization solution contains 100 mM Tris-HCl, pH 8.5, 400 mM MgCl2, and 33% w/v PEG4000, X-ray diffraction structrue determination and analysis at 2.7 A resolution; Escherichia coli [Mireku 2017a]
- purified recombinant His-tagged enzyme BtuM with natively bound cobalmin and anomalously bound cobalmin, sitting drop vapour diffusion method, mixing of 0.002 ml of protein in 50mM Tris-HCl, pH 7.5, or in 50 mM HEPES-NaOH pH 8.0, 100 mM NaCl, 0.005 mM cyano-Cbl and 0.35% detergent, with 0.002 ml of precipitant solution containing 25 mM Tris, pH 8.5, and 25-30% v/v PEG 400 or 50 mM Tris, pH 8.5, and 27-30% v/v PEG 400, or 75 mM Tris, pH 8.5, and 29-30% v/v PEG 400, at 8°C, 3-4 weeks, X-ray diffraction structure determination and analysis at 2.0-2.5 A resolution, structure modeling; Thiobacillus denitrificans [Rempel 2018]
- purified recombinant wild-type BtuCD-F, apo-BtuCD-F, and BtuCD-F mutant E159Q/N162C, X-ray diffraction structure determination and analysis; Escherichia coli [Priess 2016]
- vitamin B12-bound VcBtuF, protein in a solution with vitamin B12 in a 3:1 ratio, and 50 mM Tris-HCl, pH 7.0, and 300 mM NaCl, mixing of 0.003 ml of protein solution with 0.002 ml of precipitant solution containing 0.8 M ammonium sulfate, 0.1 M Tris, pH 8.0, and equilibration against a reservoir solution containing 0.5 ml of 1.6 M ammonium sulfate, 0.1 M HEPES, pH 7.0, 20°C, 7 days, hanging drop vapour diffusion method, X-ray diffraction structure determination and analysis at 1.67 A resolution; Vibrio cholerae serotype O1 [Agarwal 2019]

Cloning:
- bacteriophage p1; Escherichia coli [De Vaux 1985]
- btuB gene; Salmonella enterica subsp. enterica serovar Typhimurium [Rioux 1989b]
- cloning of the btuCD region; Escherichia coli [De Vaux 1985]
- expressed as a C-terminal Flag-tagged fusion protein; Escherichia coli [Lewinson 2010]
- expressed in Escherichia coli; Salmonella enterica subsp. enterica serovar Typhimurium [Rioux 1989b]
- expressed in Escherichia coli BL21(DE3)Gold cells; Escherichia coli [Joseph 2014]
- expressed in Escherichia coli C41(DE3) cells; Escherichia coli [Zhou 2021]
- expressed in Escherichia coli strain BL21 (DE3); Escherichia coli [Borths 2005]
- expression in Escherichia coli; Escherichia coli [Korkhov 2012a]
- gene ABCD4, recombinant expression of His-tagged protein ABCD4 in Pichia pastoris strain SMD1168; Homo sapiens [Okamoto 2018]
- gene ABCD4, stable recombinant expression of human ABCD4 in CHO cells, recombinant expression of N-terminally MBP-tagged enzyme, stable recombinant expression of wild-type and mutant HA-tagged ABCD4 in human hepatoma HuH7 cells and additional transient coexpression of wild-type and mutant GFP-tagged LMBRD1; Homo sapiens [Kawaguchi 2016]
- gene btuF, phylogenetic tree of BtuF, recombinant expression of His6-tagged BtuF in Escherichia coli strain XL1-Blue; Vibrio cholerae serotype O1 [Agarwal 2019]
- gene Tbd_2719 or btuM, recombinant expression of codon-optimized enzyme in Escherichia coli strain MC1061 and in Escherichia coli strain JW0154 (DELTAbtuF::KmR::DELTA FEC) lacking active BtuF and BtuC, overexpression of His-tagged enzyme and of EPEA-tagged enzyme; Thiobacillus denitrificans [Rempel 2018]
- genes btuC and btuD form a cluster, encoding permease protein btuC and ATP-binding protein btuD, forming the ABC transporter BtuCD, expression of wild-type and utant enzymes as His-tagged proteins; Escherichia coli [Goetz 2009]
- phage M13mp8 or M13mp9; Escherichia coli [Friedrich 1986]
- recombinant expression of ECF-CbrT complements in an Escherichia coli strain lacking its endogenous vitamin B12 transporter (Escherichia coli strain DELTAFEC, with btuF and btuC also deleted , thus abolished endogenous Cbl-uptake, from parental strain JW0154). Recombinant ECF-CbrT supports cobalamin-dependent growth of an Escherichia coli deletion strain; Lactobacillus delbrueckii subsp. bulgaricus [Santos 2018]
- recombinant expression of enzyme complex BtuCD-F in Escherichia coli strain BL21 (DE3) Gold; Escherichia coli [Mireku 2017a]
- recombinant expression of N-terminally His10-tagged BtuCD in Escherichia coli, recombinant expression of wild-type and mutant His6-tagged BtuF variants in Escherichia coli; Escherichia coli [Mireku 2017b]

Purification:
- Ni-NTA column chromatography; Escherichia coli [Joseph 2014]
- Ni-NTA column chromatography and Superdex 200 gel filtration; Escherichia coli [Zhou 2021]
- NiNTA affinity chromatography, in the absence of vitamin B12; Escherichia coli [Borths 2005]
- preparation of spheroplasts of recombinnat enzyme in Escherichia coli strain BL21 (DE3) Gold membranes, recombinant enzyme and nanobody Nb9 in complex by BtuF pull-down affinity chromatography, and gel filtration; Escherichia coli [Mireku 2017a]
- purified in 0.1% n-dodecyl-N,N-dimethylamine-N-oxide; Escherichia coli [Korkhov 2012b]
- recombinant His-tagged enzyme to homogeneity by nickel affnity chromatography in presence of 0.35% n-nonyl-beta-D-glucopyranoside, gel filtration, and ultrafiltration, recombinant EPEA-tagged enzyme by affinity chromatography and ultrafiltration; Thiobacillus denitrificans [Rempel 2018]
- recombinant His-tagged protein ABCD4 from Pichia pastoris strain SMD1168 by detergent solubilization and nickel affinity chromatography, evaluation of diverse detergents; Homo sapiens [Okamoto 2018]
- recombinant His-tagged wild-type and mutant enzymes by nickel affinity chromatography; Escherichia coli [Goetz 2009]
- recombinant N-terminally His10-tagged BtuCD from Escherichia coli and recombinant wild-type and mutant His6-tagged BtuF variants from Escherichia coli by nickel affinity chromatography; Escherichia coli [Mireku 2017b]

Renaturation:
- liposome reconstitution of recombinant purified BtuCD; Escherichia coli [Mireku 2017b]
- recombinant His-tagged protein ABCD4 protein solubilization and reconstitution in proteoliposomes; Homo sapiens [Okamoto 2018]

Names used:
- ABC transporter; Homo sapiens [Kawaguchi 2016]
- ABCD4; Homo sapiens [Okamoto 2018, Kawaguchi 2016]
- BtuCD; Escherichia coli, Haemophilus influenzae, Mycobacterium tuberculosis [Borths 2005, Weng 2009, Goetz 2009, Kandt 2010, Sun 2010, Weng 2012, Korkhov 2014, Gopinath 2013, Pan 2016]
- BtuCD vitamin B12 importer; Escherichia coli [Lewinson 2010]
- BtuCD-BtuF; Escherichia coli [Su 2015]
- BtuCD-F; Escherichia coli [Ivetac 2007, Joseph 2014, Korkhov 2012b, Priess 2016, Schmitt 2018, Mireku 2017a, Mireku 2017b, Zhou 2021]
- BtuCD-F (complex of BtuCD and BtuF); Escherichia coli [Borths 2005]
- BtuCD-F complex; Escherichia coli [Pan 2016]
- BtuF; Escherichia coli [Kandt 2006, Liu 2008, Sonne 2007]
- BtuF-CD; Vibrio cholerae serotype O1 [Agarwal 2019]
- BtuM; Thiobacillus denitrificans [Rempel 2018]
- BtuMTd; Thiobacillus denitrificans [Rempel 2018]
- Cbl transporter; Lactobacillus delbrueckii subsp. bulgaricus [Santos 2018]
- cobalamin-specific ECF-type ABC transporter; Lactobacillus delbrueckii subsp. bulgaricus [Santos 2018]
- ECF-CbrT; Lactobacillus delbrueckii subsp. bulgaricus [Santos 2018]
- ECF-type ABC transporter for vitamin B12; Lactobacillus delbrueckii subsp. bulgaricus [Santos 2018]
- energy coupling factor (ECF-) type ABC transporter; Lactobacillus delbrueckii subsp. bulgaricus [Santos 2018]
- Rv1819c; Mycobacterium tuberculosis [Gopinath 2013]
- Tbd_2719; Thiobacillus denitrificans [Rempel 2018]
- vitamin B12 import system; Escherichia coli [Schmitt 2018]
- vitamin B12 importer; Haemophilus influenzae [Weng 2009]
- vitamin B12 transporter; Escherichia coli, Mycobacterium tuberculosis [Su 2015, Korkhov 2012b, Gopinath 2013, Pan 2016, Mireku 2017a, Mireku 2017b]

References:
[Friedrich 1986] Friedrich, M.J.; DeVaux, L.C.; Kadner,R. Nucleotide sequence of the btuCED genes involved in vitamin B12 transport in Escherichia coli and homology with components of periplasmic-binding-protein-dependent transport systems (1986), J. Bacteriol., 167, 928-934.
[Kadner 1990] Kadner, R.J. Vitamin B12 transport in Escherichia coli: energy coupling between membranes (1990), Mol. Microbiol., 12, 2027-2033.
[Rioux 1989a] Rioux, C.R.; Kadner, R.J.; Mol. Gen. Genet. 217, 301-308 (1989) Vitamin B12 transport in Escherichia coli K12 does not require the btuE gene of the Btu CED operon
[De Vaux 1986] De Vaux, L.C.; Clevenson, D.S.; Bradbeer, C.; Kadner, R.J. Identification of the btuCED polypeptides and evidence for their role in vitamin B12 transport in Escherichia coli (1986), J. Bacteriol., 167, 920-927.
[De Vaux 1985] De Vaux, L.C.; Kadner, R. Transport of vitamin B12 in Escherichia coli: Cloning of the btuCD region (1985), J. Bacteriol., 162, 888-896.
[Rioux 1989b] Rioux, C.R.; Kadner, R.J. Two outer membrane transport systems for vitamin B12 in Salmonella typhimurium (1989), J. Bacteriol., 171, 2986-2993.
[Borths 2005] Borths, E.L.; Poolman, B.; Hvorup, R.N.; Locher, K.P.; Rees, D.C. In vitro functional characterization of BtuCD-F, the Escherichia coli ABC transporter for vitamin B12 uptake (2005), Biochemistry, 44, 16301-16309.
[Kandt 2006] Kandt, C.; Xu, Z.; Tieleman, D.P. Opening and closing motions in the periplasmic vitamin B12 binding protein BtuF (2006), Biochemistry, 45, 13284-13292.
[Ivetac 2007] Ivetac, A.; Campbell, J.D.; Sansom, M.S. Dynamics and function in a bacterial ABC transporter: simulation studies of the BtuCDF system and its components (2007), Biochemistry, 46, 2767-2778.
[Liu 2008] Liu, M.; Sun, T.; Hu, J.; Chen, W.; Wang, C. Study on the mechanism of the BtuF periplasmic-binding protein for vitamin B(12) (2008), Biophys. Chem., 135, 19-24.
[Sonne 2007] Sonne, J.; Kandt, C.; Peters, G.H.; Hansen, F.Y.; Jensen, M.?.; Tieleman, D.P. Simulation of the coupling between nucleotide binding and transmembrane domains in the ATP binding cassette transporter BtuCD (2007), Biophys. J., 92, 2727-2734.
[Weng 2008] Weng, J.; Ma, J.; Fan, K.; Wang, W. The conformational coupling and translocation mechanism of vitamin B12 ATP-binding cassette transporter BtuCD (2008), Biophys. J., 94, 612-621.
[Hvorup 2007] Hvorup, R.N.; Goetz, B.A.; Niederer, M.; Hollenstein, K.; Perozo, E.; Locher, K.P. Asymmetry in the structure of the ABC transporter-binding protein complex BtuCD-BtuF (2007), Science, 317, 1387-1390.
[Weng 2009] Weng, J.; Ma, J.; Fan, K.; Wang, W. Asymmetric conformational flexibility in the ATP-binding cassette transporter HI1470/1 (2009), Biophys. J., 96, 1918-1930.
[Goetz 2009] Goetz, B.A.; Perozo, E.; Locher, K.P. Distinct gate conformations of the ABC transporter BtuCD revealed by electron spin resonance spectroscopy and chemical cross-linking (2009), FEBS Lett., 583, 266-270.
[Lewinson 2010] Lewinson, O.; Lee, A.T.; Locher, K.P.; Rees, D.C. A distinct mechanism for the ABC transporter BtuCD-BtuF revealed by the dynamics of complex formation (2010), Nat. Struct. Mol. Biol., 17, 332-338.
[Kandt 2010] Kandt, C.; Tieleman, D.P. Holo-BtuF stabilizes the open conformation of the vitamin B12 ABC transporter BtuCD (2010), Proteins, 78, 738-753.
[Sun 2010] Sun, T.; Liu, M.; Chen, W.; Wang, C. Molecular dynamics simulation of the transmembrane subunit of BtuCD in the lipid bilayer (2010), Sci. China C Life Sci., 53, 620-630.
[Korkhov 2012a] Korkhov, V.M.; Mireku, S.A.; Hvorup, R.N.; Locher, K.P. Asymmetric states of vitamin B12 transporter BtuCD are not discriminated by its cognate substrate binding protein BtuF (2012), FEBS Lett., 586, 972-976.
[Joseph 2011] Joseph, B.; Jeschke, G.; Goetz, B.A.; Locher, K.P.; Bordignon, E. Transmembrane gate movements in the type II ATP-binding cassette (ABC) importer BtuCD-F during nucleotide cycle (2011), J. Biol. Chem., 286, 41008-41017.
[Weng 2012] Weng, J.; Fan, K.; Wang, W. The conformational transition pathways of ATP-binding cassette transporter BtuCD revealed by targeted molecular dynamics simulation (2012), PLoS ONE, 7, e305465.
[Su 2015] Su, J.G.; Zhang, X.; Zhao, S.X.; Li, X.Y.; Hou, Y.X.; Wu, Y.D.; Zhu, J.Z.; An, H.L. Conformational motions and functionally key residues for vitamin B12 transporter BtuCD-BtuF revealed by elastic network model with a function-related internal coordinate (2015), Int. J. Mol. Sci., 16, 17933-17951.
[Joseph 2014] Joseph, B.; Korkhov, V.M.; Yulikov, M.; Jeschke, G.; Bordignon, E. Conformational cycle of the vitamin B12 ABC importer in liposomes detected by double electron-electron resonance (DEER) (2014), J. Biol. Chem., 289, 3176-3185.
[Korkhov 2014] Korkhov, V.M.; Mireku, S.A.; Veprintsev, D.B.; Locher, K.P. Structure of AMP-PNP-bound BtuCD and mechanism of ATP-powered vitamin B12 transport by BtuCD-F (2014), Nat. Struct. Mol. Biol., 21, 1097-1099.
[Korkhov 2012b] Korkhov, V.M.; Mireku, S.A.; Locher, K.P. Structure of AMP-PNP-bound vitamin B12 transporter BtuCD-F (2012), Nature, 490, 367-372.
[Gopinath 2013] Gopinath, K.; Venclovas, A.; Ioerger, T.; Sacchettini, J.; McKinney, J.; Mizrahi, V.; Warner, D. A vitamin B12 transporter in Mycobacterium tuberculosis (2013), Open Biology, 3, 120175.
[Okamoto 2018] Okamoto, T.; Kawaguchi, K.; Watanabe, S.; Agustina, R.; Ikejima, T.; Ikeda, K.; Nakano, M.; Morita, M.; Imanaka, T. Characterization of human ATP-binding cassette protein subfamily D reconstituted into proteoliposomes (2018), Biochem. Biophys. Res. Commun., 496, 1122-1127 .
[Agarwal 2019] Agarwal, S.; Dey, S.; Ghosh, B.; Biswas, M.; Dasgupta, J. Mechanistic basis of vitamin B12 and cobinamide salvaging by the Vibrio species (2019), Biochim. Biophys. Acta, 1867, 140-151 .
[Priess 2016] Priess, M.; Schaefer, L.V. Release of entropic spring reveals conformational coupling mechanism in the ABC transporter BtuCD-F (2016), Biophys. J., 110, 2407-2418 .
[Santos 2018] Santos, J.A.; Rempel, S.; Mous, S.T.; Pereira, C.T.; Ter Beek, J.; de Gier, J.W.; Guskov, A.; Slotboom, D.J. Functional and structural characterization of an ECF-type ABC transporter for vitamin B12 (2018), eLife, 7, e35828 .
[Schmitt 2018] Schmitt, L. Vitamin B12 import is all about timing (2018), Nat. Chem. Biol., 14, 640-641 .
[Rempel 2018] Rempel, S.; Colucci, E.; de Gier, J.W.; Guskov, A.; Slotboom, D.J. Cysteine-mediated decyanation of vitamin B12 by the predicted membrane transporter BtuM (2018), Nat. Commun., 9, 3038 .
[Pan 2016] Pan, C.; Weng, J.; Wang, W. ATP hydrolysis induced conformational changes in the vitamin B12 transporter BtuCD revealed by MD simulations (2016), PLoS ONE, 11, e0166980 .
[Kawaguchi 2016] Kawaguchi, K.; Okamoto, T.; Morita, M.; Imanaka, T. Translocation of the ABC transporter ABCD4 from the endoplasmic reticulum to lysosomes requires the escort protein LMBD1 (2016), Sci. Rep., 6, 30183 .
[Mireku 2017a] Mireku, S.A.; Sauer, M.M.; Glockshuber, R.; Locher, K.P. Structural basis of nanobody-mediated blocking of BtuF, the cognate substrate-binding protein of the Escherichia coli vitamin B12 transporter BtuCD (2017), Sci. Rep., 7, 14296 .
[Mireku 2017b] Mireku, S.A.; Ruetz, M.; Zhou, T.; Korkhov, V.M.; Kraeutler, B.; Locher, K.P. Conformational change of a tryptophan residue in BtuF facilitates binding and transport of cobinamide by the vitamin B12 transporter BtuCD-F (2017), Sci. Rep., 7, 41575 .
[Zhou 2021] Zhou, L.; Wang, D.; Iftikhar, M.; Lu, Y.; Zhou, M. Conformational changes and binding property of the periplasmic binding protein BtuF during vitamin B12 transport revealed by collision-induced unfolding, hydrogen-deuterium exchange mass spectrometry and molecular dynamic simulation (2021), Int. J. Biol. Macromol., 187, 350-360.